Dolichyl-diphosphooligosaccharide--protein glycosyltransferase subunit 2 (gene RPN2, UniProt P04844, HMDBP01592, locus 20q12-q13.1); also called Dolichyl-diphosphooligosaccharide--protein glycosyltransferase 63 kDa subunit, RIBIIR, RPN-II, Ribophorin II, Ribophorin-2, SubName: Ribophorin II, isoform CRA_a, SubName: cDNA FLJ38924 fis, clone NT2NE2011896, highly similar to Dolichyl-diphosphooligosaccharide--protein glycosyltransferase 63 kDa subunit (EC 2.4.1.119)

Organism: Homo sapiens
Type: enzyme
Location: Multi-pass membrane protein (Potential); Endoplasmic reticulum membrane
General function: Involved in dolichyl-diphosphooligosaccharide-protein glycotransferase activity
Specific function: Essential subunit of the N-oligosaccharyl transferase (OST) complex which catalyzes the transfer of a high mannose oligosaccharide from a lipid-linked oligosaccharide donor to an asparagine residue within an Asn-X-Ser/Thr consensus motif in nascent polypeptide chains.
Domains: Ribophorin_II (PF05817)

Reactions
Dolichyl diphosphooligosaccharide + [protein]-L-asparagine = Dolichyl diphosphate + a glycoprotein with the oligosaccharide chain attached by N-beta-D-glycosyl linkage to a protein L-asparagine (experimental data)

Associated metabolites
Dolichyl diphosphate; L-Asparagine

Pathways
N-Glycan biosynthesis (map00510); protein glycosylation; Protein processing in endoplasmic reticulum (map04141)

Gene Ontology
Biological process: translation; protein N-linked glycosylation via asparagine; post-translational protein modification; SRP-dependent cotranslational protein targeting to membrane
Cellular component: nucleus; integral to membrane; oligosaccharyltransferase complex
Component: cell part; oligosaccharyltransferase complex; macromolecular complex; protein complex; endoplasmic reticulum membrane; membrane; organelle membrane
Function: oligosaccharyl transferase activity; dolichyl-diphosphooligosaccharide-protein glycotransferase activity; transferase activity, transferring hexosyl groups; transferase activity; catalytic activity; transferase activity, transferring glycosyl groups
Molecular function: dolichyl-diphosphooligosaccharide-protein glycotransferase activity
Process: metabolic process; macromolecule metabolic process; protein amino acid n-linked glycosylation via asparagine; macromolecule modification; protein modification process; protein amino acid glycosylation; protein amino acid n-linked glycosylation

References
PMID 19159218, PMID 14702039, PMID 15489334, PMID 18187866, PMID 11780052, PMID 12665801, PMID 18781797, PMID 3034581, PMID 12887896, PMID 15835887